[3H]5-CT
Type: synthetic organic

Targets:
- 5-HT1D receptor [HTR1D] (agonist, non-selective; pKd 9.1; human; PMID 10452531)
- 5-HT5A receptor [HTR5A] (agonist, full agonist; pKd 8.6; human; PMID 11343685)
- 5-ht5b receptor [Htr5b] (agonist, full agonist; mouse; PMID 9928243)
- 5-HT6 receptor [HTR6] (agonist; human)
- 5-HT7 receptor [HTR7] (agonist, non-selective; pKd 9.4; human; PMID 10807680)